Organism: Escherichia coli K-12 MG1655
Source: EcoCyc 27.1

Steps:
1. octanoate + ATP + H+ => (octanoyl)adenylate + diphosphate
   part of the overall reaction a [lipoyl-carrier protein]-L-lysine + octanoate + ATP => a [lipoyl-carrier protein] N6-octanoyl-L-lysine + AMP + diphosphate + H+
   enzyme: octanoate-non-lipoylated apo domain ligase, encoded by lplA (b4386); Km octanoate 214.3 µM; evidence: experimental, PMID 14700636, 8206909, 12591875, 19684135
2. a [lipoyl-carrier protein]-L-lysine + (octanoyl)adenylate => a [lipoyl-carrier protein] N6-octanoyl-L-lysine + AMP + 2 H+
   part of the overall reaction a [lipoyl-carrier protein]-L-lysine + octanoate + ATP => a [lipoyl-carrier protein] N6-octanoyl-L-lysine + AMP + diphosphate + H+
   enzyme: octanoate-non-lipoylated apo domain ligase, encoded by lplA (b4386); Km octanoate 214.3 µM; evidence: experimental, PMID 14700636, 8206909, 12591875, 19684135
3. 2 S-adenosyl-L-methionine + a [lipoyl-carrier protein] N6-octanoyl-L-lysine + an [Fe-S] cluster scaffold protein carrying a [4Fe-4S]+2 cluster + 6 H+ + 2 reduced ferredoxin => a [lipoyl-carrier protein] N6-dihydrolipoyl-L-lysine + 2 5'-deoxyadenosine + 2 L-methionine + an [Fe-S] cluster scaffold protein + 2 S2- + 4 Fe2+ + 2 oxidized ferredoxin (EC 2.8.1.8)
   enzyme: lipoyl synthase, encoded by lipA (b0628); cofactors: [4Fe-4S] iron-sulfur cluster; evidence: experimental, PMID 11106496, 14700636, 15157071, 15362861, 29051382

Genes (3): lplA, lipA, fdx

Pathway name: lipoate biosynthesis and incorporation II

Identifier: PWY0-1275
Pathway class: Lipoate Biosynthesis
Evidence: experimental
References: PMID 14700636

Summary:
About lipoate

Lipoate is a sulfur-containing cofactor found in many prokaryotic and eukaryotic organisms. It is utilized by several enzymes involved in oxidative metabolism, including pyruvate dehydrogenase [PMID 814874, 6794598, 8444795], 2-oxoglutarate dehydrogenase complex [PMID 814874, 6794598, 8444795], branched-chain ketoacid dehydrogenase [PMID 2188967], and the glycine cleavage system [PMID 1655709, 8444795].

Each of these enzyme complexes is composed of multiple copies of three enzymes: a substrate-specific decarboxylase-dehydrogenase (E1), a dihydrolipoamide acyltransferase (E2) specific for each type of complex, and a dihydrolipoamide dehydrogenase (E3), and a flavoprotein that is a common component of these multienzyme complexes. E1 catalyzes both the decarboxylation of the α-keto acid and the subsequent reductive acylation of the lipoyl moiety, which is covalently bound to E2. E2 catalyzes the acyl transfer step, and E3 catalyzes the reoxidation of the dihydrolipoyl moiety with NAD as the ultimate electron acceptor [PMID 2188967]. The lipoate cofactor is bound to the E2 by an amide linkage between its carboxylate moiety and a specific lysine residue in the enzyme [PMID 8444795].

About This Pathway

The biosynthesis of lipoate is unusual, and shares the same mechanism as the biosynthesis of biotin.

The lipoate—protein ligase A (LplA) was initially described as acting only on lipoate that has been imported from outside the cell (see lipoate salvage I) [PMID 8002607]. However, a new role for this enzyme was found following the observation that E. coli lipB mutants (defective in lipoyl(octanoyl) transferase) grew well with octanoate instead of lipoate [PMID 14700636].

Octanoate growth required both lipoate—protein ligase A and lipoyl synthase, the enzyme that converts octanoyl side chains to lipoyl side chains, suggesting that lipoate—protein ligase A attached octanoate to the enzyme domain, and lipoyl synthase converted the octanoate to lipoate [PMID 14700636].

The first enzyme in this pathway, lipoyl-protein ligase, transfers octanoate to specific lysyl residues in lipoate-dependent enzymes, resulting in the formation of octanylated domains. The next enzyme in the pathway, lipoate synthase, catalyzes the conversion of the octanoyl side chain to an active lipoyl, generating a fully active lipoylated domain. The enzyme is an iron-sulfur protein that requires the molecule S-adenosyl-L-methionine (AdoMet) [PMID 8444795, 11106496]. An electron which originates from the [4Fe-4S] cluster of the enzyme serves to split at least two molecules of AdoMet into a 5'-deoxyadenosyl radical and methionine [PMID 11834738]. The radical then abstracts a hydrogen from a C-H bond of thew octanoyl side chain, becoming 5'-adenosine in the process. The newly-formed unstable octanoyl radical then reacts directly with the Fe-S center of the enzyme. Two sulfur atoms from the center enter the structure of the octanoyl side chain, producing lipoyl, which dissociates from the enzyme along with excess iron, leaving it with a [2Fe-2S] center. Thus, in this unusual reaction, the iron-sulfur center of the enzyme is not just a catalytic accelerator, but also a substrate, donating the two sulfur atoms [PMID 11153271]. It should be noted that while this process has been well documented in vitro [PMID 11106496], there is still a possibility that there exists another sulfur donor in vivo, and that the Fe-S center acts as sulfur donor only in the absence of this natural donor [PMID 11395404].
